# KIF13A
Organism: Homo sapiens
Identifier: Q9H1H9
Protein name: Kinesin-like protein KIF13A

Regulation collected from pathway and interaction resources:
- HPS3+HPS5+HPS6 complex activates KIF13A [SIGNOR; PMID 30404817]
- AR (Androgen receptor) regulates transcription of KIF13A [HTRIdb; PMID 20610535]
- Binding partners, no direction known: AP1B1 [HINT, HPRD, HuRI, Lit-BM-17; PMID 11106728]; ATF7IP [HPRD, SPIKE; PMID 15231748]; GRB2 [DOMINO, SPIKE; PMID 17474147]; NCK1 [DOMINO, SPIKE; PMID 17474147]; PIK3R1 [DOMINO, SPIKE; PMID 17474147]

Intercellular roles and location: intracellular